Relations of Homo sapiens CYP2R1 in HumanCyc, through Pathway Commons
Pathway Commons derived these pairs by rule from the database's reactions. Any PMIDs belong to those reactions, and may not test the pair.

CYP2R1 controls consumption of 5,6-trans-vitamin D3 [PMID 15128933, 15465040, 18511070].
CYP2R1 controls production of calcidiol [PMID 12867411, 15128933, 15465040, 18511070].
CYP2R1 is in a complex with POR.